Fatty acid biosynthesis in Wolbachia pipientis subsp. Culex pipiens (strain wPip)

Class: Lipid metabolism

Member: Beta-ketoacyl-[acyl-carrier-protein] synthase III, gene fabH (WP1025), UniProt B3CML1, EC 2.3.1.180
  malonyl-[ACP] + acetyl-CoA + H(+) = 3-oxobutanoyl-[ACP] + CO2 + CoA [RHEA:12080]
  Location: Cytoplasm
  Function: Catalyzes the condensation reaction of fatty acid synthesis by the addition to an acyl acceptor of two carbons from malonyl-ACP. Catalyzes the first condensation reaction which initiates fatty acid synthesis and may therefore play a role in governing the total rate of fatty acid production. Possesses both acetoacetyl-ACP synthase and acetyl transacylase activities. Its substrate specificity determines the biosynthesis of branched-chain and/or straight-chain of fatty acids.
  Evidence for the pathway: by sequence model
